RHEA:68704: 3alpha-hydroxyetiocholan-17-one 3-O-(beta-D-glucuronate) + 3'-phosphoadenylyl sulfate = 3alpha-hydroxyetiocholan-17-one 3-O-(3-sulfo-beta-D-glucuronate) + adenosine 3',5'-bisphosphate + H(+)

Participants:
- 3alpha-hydroxyetiocholan-17-one 3-O-(beta-D-glucuronate) [etiocholan-3α-ol-17-one 3-O-(β-D-glucuronide)(1−)]: CHEBI:178197; formula C25H37O8, charge -1; SMILES C[C@]12CC[C@@H](O[C@@H]3O[C@H](C(=O)[O-])[C@@H](O)[C@H](O)[C@H]3O)C[C@H]1CC[C@@H]1[C@@H]2CC[C@]2(C)C(=O)CC[C@@H]12
- 3'-phosphoadenylyl sulfate [3'-phosphonato-5'-adenylyl sulfate(4−)]: CHEBI:58339; formula C10H11N5O13P2S, charge -4; SMILES Nc1ncnc2c1ncn2[C@@H]1O[C@H](COP(=O)([O-])OS(=O)(=O)[O-])[C@@H](OP(=O)([O-])[O-])[C@H]1O
- 3alpha-hydroxyetiocholan-17-one 3-O-(3-sulfo-beta-D-glucuronate) [etiocholan-3α-ol-17-one 3-O-(3-sulfo-β-D-glucuronide)(2−)]: CHEBI:178198; formula C25H36O11S, charge -2; SMILES C[C@]12CC[C@@H](O[C@@H]3O[C@H](C(=O)[O-])[C@@H](O)[C@H](OS(=O)(=O)[O-])[C@H]3O)C[C@H]1CC[C@@H]1[C@@H]2CC[C@]2(C)C(=O)CC[C@@H]12
- adenosine 3',5'-bisphosphate [adenosine 3',5'-bismonophosphate(4−)]: CHEBI:58343; formula C10H11N5O10P2, charge -4; SMILES Nc1ncnc2c1ncn2[C@@H]1O[C@H](COP(=O)([O-])[O-])[C@@H](OP(=O)([O-])[O-])[C@H]1O
- H(+) [hydron]: CHEBI:15378; formula H, charge 1; SMILES [H+]
Reaction SMILES (left to right): [H][C@]12CC[C@]3([H])[C@]([H])(CC[C@]4(C)C(=O)CC[C@@]34[H])[C@@]1(C)CC[C@@H](O[C@@H]1O[C@H](C(=O)[O-])[C@@H](O)[C@H](O)[C@H]1O)C2.NC1=NC=NC2=C1N=CN2[C@@H]1O[C@H](COP(=O)([O-])OS(=O)(=O)[O-])[C@@H](OP(=O)([O-])[O-])[C@H]1O>>[H][C@]12CC[C@]3([H])[C@]([H])(CC[C@]4(C)C(=O)CC[C@@]34[H])[C@@]1(C)CC[C@@H](O[C@@H]1O[C@H](C(=O)[O-])[C@@H](O)[C@H](OS(=O)(=O)[O-])[C@H]1O)C2.NC1=NC=NC2=C1N=CN2[C@@H]1O[C@H](COP(=O)([O-])[O-])[C@@H](OP(=O)([O-])[O-])[C@H]1O.[H+]
Status: approved, chemically balanced.

Enzymes curated in Swiss-Prot (4 proteins, 4 organisms):
- Homo sapiens (Human): CHST10, Carbohydrate sulfotransferase 10 (O43529; physiological direction left-to-right; experimental; PMID:23269668)
- Mus musculus (Mouse): Chst10, Carbohydrate sulfotransferase 10 (Q6PGK7; physiological direction left-to-right; by similarity)
- Pongo abelii (Sumatran orangutan) (Pongo pygmaeus abelii): CHST10, Carbohydrate sulfotransferase 10 (Q5RBZ6; physiological direction left-to-right; by similarity)
- Rattus norvegicus (Rat): Chst10, Carbohydrate sulfotransferase 10 (O54702; physiological direction left-to-right; by similarity)

Literature: PMID:23269668
